DUMP biosynthesis in Pseudomonas paraeruginosa (strain DSM 24068 / PA7) (Pseudomonas aeruginosa (strain PA7))

Class: Pyrimidine metabolism

Sub-pathway: dUMP from dCTP (dUTP route)
Step 1 of 2: dCTP deaminase, gene dcd (PSPA7_1646), UniProt A6V1U5, EC 3.5.4.13
  dCTP + H2O + H(+) = dUTP + NH4(+) [RHEA:22680]
  Evidence for the pathway: by sequence model
Step 2 of 2: Deoxyuridine 5'-triphosphate nucleotidohydrolase, gene dut (PSPA7_6097), UniProt A6VEC8, EC 3.6.1.23
  dUTP + H2O = dUMP + diphosphate + H(+) [RHEA:10248]
  Cofactors: Mg(2+)
  Function: This enzyme is involved in nucleotide metabolism: it produces dUMP, the immediate precursor of thymidine nucleotides and it decreases the intracellular concentration of dUTP so that uracil cannot be incorporated into DNA.
  Evidence for the pathway: by sequence model
